MNXR172391: reaction in the MetaNetX namespace

Reaction: nitric acid [side 1] = nitric acid [side 2]
Mass and charge balanced. Transport between compartments.

The same reaction in each source database:
- SABIO-RK 14537: Nitrate [inside] <=> Nitrate [outside]
